Regulon: IscR regulon
Species: Magnetospirillum magneticum AMB-1
Database: RegPrecise 3
Biological process: Iron-sulfur cluster biogenesis
Effector: Iron-sulfur cluster redox state
Regulator family: Rrf2
Regulator locus tag: amb3030
Regulog: IscR - Rhodospirillales
Regulator type: Transcription factor
Regulation mode: activator (repressor)
Size: 10 genes in 1 operons
Method: comparative genomics reconstruction; positions are relative to the first gene's start codon

Regulated operons:
Operon cysE-iscR-iscS2-iscS-iscU-iscA-hscB-hscA-fdx-yfhJ
  Site: AATCTTGACTGGCCTTGTCGGACAT at -117 (score 7.3)
  cysE (amb3031): Serine acetyltransferase (EC 2.3.1.30)
  iscR (amb3030): Iron-sulfur cluster regulator IscR
  iscS2 (amb3029): Cysteine desulfurase (EC 2.8.1.7), IscS subfamily
  iscS (amb3028): Cysteine desulfurase (EC 2.8.1.7), IscS subfamily
  iscU (amb3027): Iron-sulfur cluster assembly scaffold protein IscU
  iscA (amb3026): Iron binding protein IscA for iron-sulfur cluster assembly
  hscB (amb3025): Chaperone protein HscB
  hscA (amb3024): Chaperone protein HscA
  fdx (amb3023): ferredoxin, 2Fe-2S type, ISC system
  yfhJ (amb3022): putative Fe-S cluster assembly protein
